CREB3L2 (Homo sapiens): relations recorded in Comparative Toxicogenomics Database
This database curates links between chemicals and genes. Its gene-to-gene pairs are inferred by rule, often only because both genes are linked to the same chemical, so the cited papers may not show a direct effect.

CREB3L2 has its expression controlled by NOG [PMID 27188386].
CREB3L2 has its state changed by AQP7 [PMID 11972053, 32406909]; AQP9 [PMID 11972053, 19341753, 32406909]; AS3MT [PMID 28537708, 32406909]; CTSL [PMID 23968587, 32406909]; GSTO1 [PMID 16930657, 32406909]; PNP [PMID 12928150, 19248796, 32406909]; SLCO1B1 [PMID 16479312, 32406909].
CREB3L2 is affected by 17beta-hydroxy-5alpha-androstan-3-one [PMID 29581250]; Copper [PMID 30911355]; FR900359 [PMID 37730182]; Glyphosate [PMID 31295307]; all-trans-retinoic acid [PMID 33167477]; aristolochic acid A [PMID 33212167]; arsenite(3-) [PMID 32406909]; atrazine [PMID 22378314]; benzo[a]pyrene [PMID 19770486, 20106945, 21632981, 27901495]; benzo[a]pyrene diol epoxide I [PMID 20018196]; bisphenol F [PMID 31601247]; cadmium atom [PMID 35301059]; caffeine [PMID 35688186]; chelator [PMID 30911355]; cobalt dichloride [PMID 19320972]; cyclosporin A [PMID 20106945, 25562108]; diallyl trisulfide [PMID 34995734]; dicrotophos [PMID 28302478]; dorsomorphin [PMID 27188386]; geraniol [PMID 27683099]; isobutanol [PMID 29432896]; methotrexate [PMID 24449571]; methyl methanesulfonate [PMID 23649840]; quercetin [PMID 21632981]; temozolomide [PMID 31758290].
CREB3L2 is affected by thapsigargin [PMID 22378314, 29453283]; trichostatin A [PMID 24935251, 26272509, 27188386]; tunicamycin [PMID 17127020, 22378314, 29453283]; valproic acid [PMID 23179753, 24383497, 25979313, 26272509, 27188386].
CREB3L2 is in a complex with G3BP1.